Category: Immunoglobulin superfamily, SIGLEC (sialic acid binding Ig-like lectin)
Organism: Homo sapiens
Source: UniProt family, family

Members (15):
CD22, CD33, MAG, SIGLEC1, SIGLEC10, SIGLEC11, SIGLEC12, SIGLEC14, SIGLEC15, SIGLEC16, SIGLEC5, SIGLEC6, SIGLEC7, SIGLEC8, SIGLEC9